Possible Homo sapiens genes, matched automatically to the figure's text: TXNIP, PTEN, PRX, MSRA, DTNB

Caption: Substrates and principle functions of the thioredoxin system. This scheme summarizes in greater detail the diverse functions of the Trx system, as well as the possible direct reactions involving TrxR. Dotted lines indicate direct protein–protein binding or modification, whereas solid lines denote redox activity and thiol–disulfide exchange reactions. Expression of both Trx and TrxR is induced via Nrf2 under various stress conditions (). Trx1 is predominantly located in the cytosol, where it provides ribonucleotide reductase (RNR) with electrons and supports the activity of Prxs () and Msrs (). Trx1 can also translocate to the nucleus, where it regulates gene expression by modulating transactivation of various transcription factors, including NFκB, HIF, p53, Nrf2, AP-1, and the glucocorticoid receptor (, , , , , , , ). Furthermore, reduced Trx1 directly binds PTEN, a major tumor suppressor that prevents survival signaling by deactivating the PI3K/Akt pathway. Trx1 binding inhibits the phosphatase activity of PTEN and thus promotes cell proliferation and tumor growth while also inhibiting apoptosis (). Trx1 is also an important regulator of apoptosis signal-regulating kinase 1 (ASK1). In its reduced form, Trx1 binds and thus inhibits ASK1. However, high levels of reactive oxygen species (ROS) promote oxidation of Trx1 and thus ASK1 release, leading to subsequent apoptosis (). ASK1 release may also be promoted by the Trx1-interacting protein (TXNIP), an endogenous inhibitor of Trx1 that binds to reduced Trx1 and thus competes with ASK1 (). Interestingly, TXNIP binding also mediates Trx1 translocation to the plasma membrane, which is proposed to enable inflammation in endothelial cells by promoting cell survival and vascular endothelial growth factor signaling during oxidative stress (). In addition, Trx1 together with a truncated variant (Trx80) can be found in the extracellular environment where it exhibits an oxidoreductase-independent chemokine-like activity (, ). TrxR1 also catalyzes the reduction of various additional thiol-proteins and low-molecular-weight compounds and is a prime target for many electrophilic drugs (). This figure is a modified version of a figure in a review from Lu and Holmgren ().
Paper: TrxR1 as a Potent Regulator of the Nrf2-Keap1 Response System. Marcus Cebula, et al. Antioxid Redox Signal. 2015 Oct 1;23(10):823-853. PMC4589110, F4
Pathway figure: TrxR1 as a Potent Regulator of the Nrf2-Keap1 Response System
